Glycolysis in Staphylococcus haemolyticus (strain JCSC1435)

Class: Carbohydrate degradation

Sub-pathway: D-glyceraldehyde 3-phosphate and glycerone phosphate from D-glucose
Step 2 of 4: Glucose-6-phosphate isomerase, gene pgi (SH1988), UniProt Q4L4X8, EC 5.3.1.9
  alpha-D-glucose 6-phosphate = beta-D-fructose 6-phosphate [RHEA:11816]
  Location: Cytoplasm
  Evidence for the pathway: by sequence model
Step 4 of 4: Fructose-bisphosphate aldolase class 1, gene fda (SH0450), UniProt Q4L9B6, EC 4.1.2.13
  beta-D-fructose 1,6-bisphosphate = D-glyceraldehyde 3-phosphate + dihydroxyacetone phosphate [RHEA:14729]
  Evidence for the pathway: by sequence model

Sub-pathway: D-glyceraldehyde 3-phosphate from glycerone phosphate
Step 1 of 1: Triosephosphate isomerase, gene tpiA (SH2111), UniProt Q4L4K5, EC 5.3.1.1
  D-glyceraldehyde 3-phosphate = dihydroxyacetone phosphate [RHEA:18585]
  Location: Cytoplasm
  Evidence for the pathway: by sequence model

Sub-pathway: pyruvate from D-glyceraldehyde 3-phosphate
Step 2 of 5: Phosphoglycerate kinase, gene pgk (SH2112), UniProt Q4L4K4, EC 2.7.2.3
  (2R)-3-phosphoglycerate + ATP = (2R)-3-phospho-glyceroyl phosphate + ADP [RHEA:14801]
  Location: Cytoplasm
  Evidence for the pathway: by sequence model
Step 3 of 5: 2,3-bisphosphoglycerate-dependent phosphoglycerate mutase, gene gpmA (SH0636), UniProt Q4L8T0, EC 5.4.2.11
  (2R)-2-phosphoglycerate = (2R)-3-phosphoglycerate [RHEA:15901]
  Evidence for the pathway: by sequence model
Step 3 of 5: 2,3-bisphosphoglycerate-independent phosphoglycerate mutase, gene gpmI (SH2110), UniProt Q4L4K6, EC 5.4.2.12
  (2R)-2-phosphoglycerate = (2R)-3-phosphoglycerate [RHEA:15901]
  Cofactors: Mn(2+)
  Function: Catalyzes the interconversion of 2-phosphoglycerate and 3-phosphoglycerate.
  Evidence for the pathway: by sequence model
Step 4 of 5: Enolase, gene eno (SH2109), UniProt Q4L4K7, EC 4.2.1.11
  (2R)-2-phosphoglycerate = phosphoenolpyruvate + H2O [RHEA:10164]
  Cofactors: Mg(2+)
  Location: Cytoplasm. Secreted. Cell surface
  Evidence for the pathway: by sequence model
Step 5 of 5: Pyruvate kinase, gene pyk (SH1227), UniProt Q4L739, EC 2.7.1.40
  pyruvate + ATP = phosphoenolpyruvate + ADP + H(+) [RHEA:18157]
  Cofactors: Mg(2+), K(+)
